N-Acetyl-alpha-D-glucosamine 1-phosphate (cpd19031) in ModelSEED biochemistry

formula C8H14NO9P, charge -2, mass 301.0; SMILES CC(=O)N[C@H]1[C@@H](OP(=O)([O-])[O-])O[C@H](CO)[C@@H](O)[C@@H]1O; InChIKey FZLJPEPAYPUMMR-FMDGEEDCSA-L

Synonyms: 2-acetamido-2-deoxy-1-O-phosphonato-alpha-D-glucopyranose; 2-acetamido-2-deoxy-alpha-D-glucopyranose 1-phosphate; N-acetyl-alpha-D-glucosamine 1-phosphate dianion

KEGG C04501; MetaCyc N-ACETYL-D-GLUCOSAMINE-1-P; ChEBI 57776; BiGG acgam1p

Formed in:
- ATP + N-Acetyl-D-hexosamine <=> ADP + H+ + N-Acetyl-alpha-D-glucosamine 1-phosphate (rxn15880, EC 2.7.1.162)
- ATP + N-Acetyl-beta-D-glucosamine <=> ADP + H+ + N-Acetyl-alpha-D-glucosamine 1-phosphate (rxn15882, EC 2.7.1.162)
- Phosphate + Chitobiose <=> N-Acetyl-D-glucosamine + N-Acetyl-alpha-D-glucosamine 1-phosphate (rxn16784, EC 2.4.1.280)
- Phosphate + Chitobiose <=> N-Acetyl-beta-D-glucosamine + N-Acetyl-alpha-D-glucosamine 1-phosphate (rxn16785, EC 2.4.1.280)
- H2O [inside] + ATP [inside] + N-Acetyl-alpha-D-glucosamine 1-phosphate [outside] => ADP [inside] + Phosphate [inside] + H+ [inside] + N-Acetyl-alpha-D-glucosamine 1-phosphate [inside] (rxn18469, EC 3.6.3.17)
- N-Acetyl-alpha-D-glucosamine 1-phosphate [outside] <=> N-Acetyl-alpha-D-glucosamine 1-phosphate [inside] (rxn28591)
- H+ [outside] + N-Acetyl-alpha-D-glucosamine 1-phosphate [outside] <=> H+ [inside] + N-Acetyl-alpha-D-glucosamine 1-phosphate [inside] (rxn29657)
- N-Acetyl-D-glucosamine 6-phosphate <=> N-Acetyl-alpha-D-glucosamine 1-phosphate (rxn33502, EC 5.4.2.3)
- Acetyl-CoA + D-Glucosamine1-phosphate <=> CoA + H+ + N-Acetyl-alpha-D-glucosamine 1-phosphate (rxn33581, EC 2.3.1.157)
- ATP + N-Acetyl-D-glucosamine <=> ADP + H+ + N-Acetyl-alpha-D-glucosamine 1-phosphate (rxn39926, EC 1.1.1.124, 1.1.1.138)
- Myosin light chain + N-ACETYL-D-GLUCOSAMINE-16-BIS-P <=> [Pyruvate kinase] phosphate + N-Acetyl-alpha-D-glucosamine 1-phosphate (rxn43728)
- H2O + UDP-N-acetylglucosamine => 2 H+ + UMP + N-Acetyl-alpha-D-glucosamine 1-phosphate (rxn49890)
Consumed in:
- UTP + H+ + N-Acetyl-alpha-D-glucosamine 1-phosphate <=> PPi + UDP-N-acetylglucosamine (rxn28025, EC 2.7.7.23)
- H+ + TTP + N-Acetyl-alpha-D-glucosamine 1-phosphate <=> PPi + dTDP-N-acetyl-alpha-D-glucosamine (rxn48469)